MNXR136896: 3oxoacyl-acp synthase (c16:1(c7))

Reaction: cis-3-oxohexadec-7-enoyl-acp (MNXM10993) + CO2 (MNXM13) + ACP (MNXM740696) = cis-tetradec-4-enoyl-acp (MNXM11118) + Malonyl-acyl-carrierprotein- (MNXM731940)
Not balanced or not checked.
Compounds:
- cis-3-oxohexadec-7-enoyl-acp (MNXM10993; seedM:cpd16623)
- CO2 (MNXM13; chebi:16526), CO2, charge 0, SMILES O=C=O
- ACP (MNXM740696; seedM:cpd11493)
- cis-tetradec-4-enoyl-acp (MNXM11118; seedM:cpd16616)
- Malonyl-acyl-carrierprotein- (MNXM731940; seedM:cpd11492)

The same reaction in each source database:
- ModelSEED rxn12319 (3oxoacyl-acp synthase (c16:1(c7)); C16:1(C7)-3OXOACP-SYNTHASE-RXN): Malonyl-acyl-carrierprotein- + cis-tetradec-4-enoyl-acp = CO2 + ACP + cis-3-oxohexadec-7-enoyl-acp
